succinate--CoA ligase (ADP-forming)
Rhea reaction RHEA:17661 (part 3 of 3)

- Pseudomonas fluorescens (strain SBW25): sucC, Succinate--CoA ligase [ADP-forming] subunit beta (C3K6N0; physiological direction right-to-left; by sequence model)
- Pseudomonas paraeruginosa (strain DSM 24068 / PA7) (Pseudomonas aeruginosa (strain PA7)): sucC, Succinate--CoA ligase [ADP-forming] subunit beta (A6V7K5; physiological direction right-to-left; by sequence model)
- Pseudomonas putida (strain ATCC 47054 / DSM 6125 / CFBP 8728 / NCIMB 11950 / KT2440): sucC, Succinate--CoA ligase [ADP-forming] subunit beta (Q88FB2; physiological direction right-to-left; by sequence model)
- Pseudomonas putida (strain ATCC 700007 / DSM 6899 / JCM 31910 / BCRC 17059 / LMG 24140 / F1): sucC, Succinate--CoA ligase [ADP-forming] subunit beta (A5W114; physiological direction right-to-left; by sequence model)
- Pseudomonas putida (strain GB-1): sucC, Succinate--CoA ligase [ADP-forming] subunit beta (B0KNW8; physiological direction right-to-left; by sequence model)
- Pseudomonas putida (strain W619): sucC, Succinate--CoA ligase [ADP-forming] subunit beta (B1JAV3; physiological direction right-to-left; by sequence model)
- Pseudomonas savastanoi pv. phaseolicola (strain 1448A / Race 6) (Pseudomonas syringae pv. phaseolicola (strain 1448A / Race 6)): sucC, Succinate--CoA ligase [ADP-forming] subunit beta (Q48K68; physiological direction right-to-left; by sequence model)
- Pseudomonas syringae pv. syringae (strain B728a): sucC, Succinate--CoA ligase [ADP-forming] subunit beta (Q4ZUW7; physiological direction right-to-left; by sequence model)
- Pseudomonas syringae pv. tomato (strain ATCC BAA-871 / DC3000): sucC, Succinate--CoA ligase [ADP-forming] subunit beta (Q883Z4; physiological direction right-to-left; by sequence model)
- Psychrobacter arcticus (strain DSM 17307 / VKM B-2377 / 273-4): sucC, Succinate--CoA ligase [ADP-forming] subunit beta (Q4FVH9; physiological direction right-to-left; by sequence model)
- Psychrobacter cryohalolentis (strain ATCC BAA-1226 / DSM 17306 / VKM B-2378 / K5): sucC, Succinate--CoA ligase [ADP-forming] subunit beta (Q1QEK5; physiological direction right-to-left; by sequence model)
- Psychrobacter sp. (strain PRwf-1): sucC, Succinate--CoA ligase [ADP-forming] subunit beta (A5WC33; physiological direction right-to-left; by sequence model)
- Psychromonas ingrahamii (strain DSM 17664 / CCUG 51855 / 37): sucC, Succinate--CoA ligase [ADP-forming] subunit beta (A1SWX6; physiological direction right-to-left; by sequence model)
- Pyrobaculum aerophilum (strain ATCC 51768 / DSM 7523 / JCM 9630 / CIP 104966 / NBRC 100827 / IM2): sucC, Succinate--CoA ligase [ADP-forming] subunit beta (Q8ZVF3; physiological direction right-to-left; by sequence model)
- Pyrobaculum arsenaticum (strain DSM 13514 / JCM 11321 / PZ6): sucC, Succinate--CoA ligase [ADP-forming] subunit beta (A4WL16; physiological direction right-to-left; by sequence model)
- Pyrobaculum calidifontis (strain DSM 21063 / JCM 11548 / VA1): sucC, Succinate--CoA ligase [ADP-forming] subunit beta (A3MWQ7; physiological direction right-to-left; by sequence model)
- Pyrobaculum islandicum (strain DSM 4184 / JCM 9189 / GEO3): sucC, Succinate--CoA ligase [ADP-forming] subunit beta (A1RTB8; physiological direction right-to-left; by sequence model)
- Ralstonia nicotianae (strain ATCC BAA-1114 / GMI1000) (Ralstonia solanacearum): sucC, Succinate--CoA ligase [ADP-forming] subunit beta (Q8Y1Y3; physiological direction right-to-left; by sequence model)
- Ralstonia pickettii (strain 12J): sucC, Succinate--CoA ligase [ADP-forming] subunit beta (B2UGE2; physiological direction right-to-left; by sequence model)
- Rattus norvegicus (Rat): Suclg1, Succinate--CoA ligase [ADP/GDP-forming] subunit alpha, mitochondrial (P13086; by sequence model)
- Renibacterium salmoninarum (strain ATCC 33209 / DSM 20767 / JCM 11484 / NBRC 15589 / NCIMB 2235): sucC, Succinate--CoA ligase [ADP-forming] subunit beta (A9WKU9; physiological direction right-to-left; by sequence model)
- Rhizobium etli (strain ATCC 51251 / DSM 11541 / JCM 21823 / NBRC 15573 / CFN 42): sucC, Succinate--CoA ligase [ADP-forming] subunit beta (Q2K3F0; physiological direction right-to-left; by sequence model)
- Rhizobium etli (strain CIAT 652): sucC, Succinate--CoA ligase [ADP-forming] subunit beta (B3PQ90; physiological direction right-to-left; by sequence model)
- Rhizobium johnstonii (strain DSM 114642 / LMG 32736 / 3841) (Rhizobium leguminosarum bv. viciae): sucC, Succinate--CoA ligase [ADP-forming] subunit beta (Q1MAW1; physiological direction right-to-left; by sequence model)
- Rhizobium leguminosarum bv. trifolii (strain WSM2304): sucC, Succinate--CoA ligase [ADP-forming] subunit beta (B5ZSR9; physiological direction right-to-left; by sequence model)
- Rhizobium meliloti (strain 1021) (Ensifer meliloti) (Sinorhizobium meliloti): sucC, Succinate--CoA ligase [ADP-forming] subunit beta (Q9EYG9; physiological direction right-to-left; by sequence model)
- Rhizobium rhizogenes (strain K84 / ATCC BAA-868) (Agrobacterium radiobacter): sucC, Succinate--CoA ligase [ADP-forming] subunit beta (B9JCF4; physiological direction right-to-left; by sequence model)
- Rhizorhabdus wittichii (strain DSM 6014 / CCUG 31198 / JCM 15750 / NBRC 105917 / EY 4224 / RW1) (Sphingomonas wittichii): sucC, Succinate--CoA ligase [ADP-forming] subunit beta (A5VB78; physiological direction right-to-left; by sequence model)
- Rhodococcus erythropolis (strain PR4 / NBRC 100887): sucC, Succinate--CoA ligase [ADP-forming] subunit beta (C1A3F2; physiological direction right-to-left; by sequence model)
- Rhodococcus jostii (strain RHA1): sucC, Succinate--CoA ligase [ADP-forming] subunit beta (Q0S533; physiological direction right-to-left; by sequence model)
- Rhodococcus opacus (strain B4): sucC, Succinate--CoA ligase [ADP-forming] subunit beta (C1AWW6; physiological direction right-to-left; by sequence model)
- Rhodopirellula baltica (strain DSM 10527 / NCIMB 13988 / SH1): sucC, Succinate--CoA ligase [ADP-forming] subunit beta (Q7UKI3; physiological direction right-to-left; by sequence model)
- Rhodopseudomonas palustris (strain ATCC BAA-98 / CGA009): sucC, Succinate--CoA ligase [ADP-forming] subunit beta (Q6NDB7; physiological direction right-to-left; by sequence model)
- Rhodopseudomonas palustris (strain BisA53): sucC, Succinate--CoA ligase [ADP-forming] subunit beta (Q07UX6; physiological direction right-to-left; by sequence model)
- Rhodopseudomonas palustris (strain BisB18): sucC, Succinate--CoA ligase [ADP-forming] subunit beta (Q21CW8; physiological direction right-to-left; by sequence model)
- Rhodopseudomonas palustris (strain BisB5): sucC, Succinate--CoA ligase [ADP-forming] subunit beta (Q13DR5; physiological direction right-to-left; by sequence model)
- Rhodopseudomonas palustris (strain HaA2): sucC, Succinate--CoA ligase [ADP-forming] subunit beta (Q2J3G9; physiological direction right-to-left; by sequence model)
- Rhodopseudomonas palustris (strain TIE-1): sucC, Succinate--CoA ligase [ADP-forming] subunit beta (B3Q760; physiological direction right-to-left; by sequence model)
- Rhodospirillum centenum (strain ATCC 51521 / SW): sucC, Succinate--CoA ligase [ADP-forming] subunit beta (B6IP72; physiological direction right-to-left; by sequence model)
- Rhodospirillum rubrum (strain ATCC 11170 / ATH 1.1.1 / DSM 467 / LMG 4362 / NCIMB 8255 / S1): sucC, Succinate--CoA ligase [ADP-forming] subunit beta (Q2RV33; physiological direction right-to-left; by sequence model)
- Rickettsia africae (strain ESF-5): sucC, Succinate--CoA ligase [ADP-forming] subunit beta (C3PNF9; physiological direction right-to-left; by sequence model)
- Rickettsia akari (strain Hartford): sucC, Succinate--CoA ligase [ADP-forming] subunit beta (A8GNF5; physiological direction right-to-left; by sequence model)
- Rickettsia bellii (strain OSU 85-389): sucC, Succinate--CoA ligase [ADP-forming] subunit beta (A8GUV0; physiological direction right-to-left; by sequence model)
- Rickettsia bellii (strain RML369-C): sucC, Succinate--CoA ligase [ADP-forming] subunit beta (Q1RH55; physiological direction right-to-left; by sequence model); sucD, Succinate--CoA ligase [ADP-forming] subunit alpha (Q1RH56; physiological direction right-to-left; by sequence model)
- Rickettsia canadensis (strain McKiel): sucC, Succinate--CoA ligase [ADP-forming] subunit beta (A8EYY8; physiological direction right-to-left; by sequence model)
- Rickettsia conorii (strain ATCC VR-613 / Malish 7): sucC, Succinate--CoA ligase [ADP-forming] subunit beta (Q92I21; physiological direction right-to-left; by sequence model); sucD, Succinate--CoA ligase [ADP-forming] subunit alpha (Q92I22; physiological direction right-to-left; by sequence model)
- Rickettsia felis (strain ATCC VR-1525 / URRWXCal2) (Rickettsia azadi): sucC, Succinate--CoA ligase [ADP-forming] subunit beta (Q4ULQ7; physiological direction right-to-left; by sequence model); sucD, Succinate--CoA ligase [ADP-forming] subunit alpha (Q4ULQ8; physiological direction right-to-left; by sequence model)
- Rickettsia massiliae (strain Mtu5): sucC, Succinate--CoA ligase [ADP-forming] subunit beta (A8F1K7; physiological direction right-to-left; by sequence model)
- Rickettsia peacockii (strain Rustic): sucC, Succinate--CoA ligase [ADP-forming] subunit beta (C4K0K1; physiological direction right-to-left; by sequence model)
- Rickettsia prowazekii (strain Madrid E): sucC, Succinate--CoA ligase [ADP-forming] subunit beta (O05966; physiological direction right-to-left; by sequence model); sucD, Succinate--CoA ligase [ADP-forming] subunit alpha (O08371; physiological direction right-to-left; by sequence model)
- Rickettsia rickettsii (strain Iowa): sucC, Succinate--CoA ligase [ADP-forming] subunit beta (B0BXJ5; physiological direction right-to-left; by sequence model)
- Rickettsia rickettsii (strain Sheila Smith): sucC, Succinate--CoA ligase [ADP-forming] subunit beta (A8GS29; physiological direction right-to-left; by sequence model)
- Rickettsia typhi (strain ATCC VR-144 / Wilmington): sucC, Succinate--CoA ligase [ADP-forming] subunit beta (Q68WU5; physiological direction right-to-left; by sequence model); sucD, Succinate--CoA ligase [ADP-forming] subunit alpha (Q9AKE1; physiological direction right-to-left; by sequence model)
- Roseiflexus castenholzii (strain DSM 13941 / HLO8): sucC, Succinate--CoA ligase [ADP-forming] subunit beta (A7NNW3; physiological direction right-to-left; by sequence model)
- Roseiflexus sp. (strain RS-1): sucC, Succinate--CoA ligase [ADP-forming] subunit beta (A5V080; physiological direction right-to-left; by sequence model)
- Rubrobacter xylanophilus (strain DSM 9941 / JCM 11954 / NBRC 16129 / PRD-1): sucC, Succinate--CoA ligase [ADP-forming] subunit beta (Q1AWI8; physiological direction right-to-left; by sequence model)
- Ruthia magnifica subsp. Calyptogena magnifica: sucC, Succinate--CoA ligase [ADP-forming] subunit beta (A1AVI3; physiological direction right-to-left; by sequence model)
- Saccharophagus degradans (strain 2-40 / ATCC 43961 / DSM 17024): sucC, Succinate--CoA ligase [ADP-forming] subunit beta (Q21IW6; physiological direction right-to-left; by sequence model)
- Saccharopolyspora erythraea (strain ATCC 11635 / DSM 40517 / JCM 4748 / NBRC 13426 / NCIMB 8594 / NRRL 2338): sucC, Succinate--CoA ligase [ADP-forming] subunit beta (A4FP60; physiological direction right-to-left; by sequence model)
- Salinibacter ruber (strain DSM 13855 / M31): sucC, Succinate--CoA ligase [ADP-forming] subunit beta (Q2S3H9; physiological direction right-to-left; by sequence model)
- Salinispora arenicola (strain CNS-205): sucC, Succinate--CoA ligase [ADP-forming] subunit beta (A8M469; physiological direction right-to-left; by sequence model)
- Salinispora tropica (strain ATCC BAA-916 / DSM 44818 / JCM 13857 / NBRC 105044 / CNB-440): sucC, Succinate--CoA ligase [ADP-forming] subunit beta (A4XBE5; physiological direction right-to-left; by sequence model)
- Salmonella agona (strain SL483): sucC, Succinate--CoA ligase [ADP-forming] subunit beta (B5EZG1; physiological direction right-to-left; by sequence model)
- Salmonella arizonae (strain ATCC BAA-731 / CDC346-86 / RSK2980): sucC, Succinate--CoA ligase [ADP-forming] subunit beta (A9MJL9; physiological direction right-to-left; by sequence model)
- Salmonella choleraesuis (strain SC-B67): sucC, Succinate--CoA ligase [ADP-forming] subunit beta (Q57RL3; physiological direction right-to-left; by sequence model)
- Salmonella dublin (strain CT_02021853): sucC, Succinate--CoA ligase [ADP-forming] subunit beta (B5FNF9; physiological direction right-to-left; by sequence model)
- Salmonella enteritidis PT4 (strain P125109): sucC, Succinate--CoA ligase [ADP-forming] subunit beta (B5QWG8; physiological direction right-to-left; by sequence model)
- Salmonella gallinarum (strain 287/91 / NCTC 13346): sucC, Succinate--CoA ligase [ADP-forming] subunit beta (B5R689; physiological direction right-to-left; by sequence model)
- Salmonella heidelberg (strain SL476): sucC, Succinate--CoA ligase [ADP-forming] subunit beta (B4TBD7; physiological direction right-to-left; by sequence model)
- Salmonella newport (strain SL254): sucC, Succinate--CoA ligase [ADP-forming] subunit beta (B4SZE2; physiological direction right-to-left; by sequence model)
- Salmonella paratyphi A (strain AKU_12601): sucC, Succinate--CoA ligase [ADP-forming] subunit beta (B5BC72; physiological direction right-to-left; by sequence model)
- Salmonella paratyphi A (strain ATCC 9150 / SARB42): sucC, Succinate--CoA ligase [ADP-forming] subunit beta (Q5PCM7; physiological direction right-to-left; by sequence model)
- Salmonella paratyphi B (strain ATCC BAA-1250 / SPB7): sucC, Succinate--CoA ligase [ADP-forming] subunit beta (A9MTQ2; physiological direction right-to-left; by sequence model)
- Salmonella paratyphi C (strain RKS4594): sucC, Succinate--CoA ligase [ADP-forming] subunit beta (C0PWE7; physiological direction right-to-left; by sequence model)
- Salmonella schwarzengrund (strain CVM19633): sucC, Succinate--CoA ligase [ADP-forming] subunit beta (B4TQ53; physiological direction right-to-left; by sequence model)
- Salmonella typhi: sucC, Succinate--CoA ligase [ADP-forming] subunit beta (P66870; physiological direction right-to-left; by sequence model)
- Salmonella typhimurium (strain LT2 / SGSC1412 / ATCC 700720): sucC, Succinate--CoA ligase [ADP-forming] subunit beta (P66869; physiological direction right-to-left; by sequence model)
- Schizosaccharomyces pombe (strain 972 / ATCC 24843) (Fission yeast): SPAC16E8.17c, Succinate--CoA ligase [ADP-forming] subunit alpha, mitochondrial (O13750; by sequence model); SPCC1620.08, Succinate--CoA ligase [ADP-forming] subunit beta, mitochondrial (O94415; by sequence model)
- Serratia proteamaculans (strain 568): sucC, Succinate--CoA ligase [ADP-forming] subunit beta (A8GB83; physiological direction right-to-left; by sequence model)
- Shewanella amazonensis (strain ATCC BAA-1098 / SB2B): sucC, Succinate--CoA ligase [ADP-forming] subunit beta (A1S5I0; physiological direction right-to-left; by sequence model)
- Shewanella baltica (strain OS155 / ATCC BAA-1091): sucC, Succinate--CoA ligase [ADP-forming] subunit beta (A3D5J3; physiological direction right-to-left; by sequence model)
- Shewanella baltica (strain OS185): sucC, Succinate--CoA ligase [ADP-forming] subunit beta (A6WPA4; physiological direction right-to-left; by sequence model)
- Shewanella baltica (strain OS195): sucC, Succinate--CoA ligase [ADP-forming] subunit beta (A9L532; physiological direction right-to-left; by sequence model)
- Shewanella baltica (strain OS223): sucC, Succinate--CoA ligase [ADP-forming] subunit beta (B8E770; physiological direction right-to-left; by sequence model)
- Shewanella denitrificans (strain OS217 / ATCC BAA-1090 / DSM 15013): sucC, Succinate--CoA ligase [ADP-forming] subunit beta (Q12M63; physiological direction right-to-left; by sequence model)
- Shewanella frigidimarina (strain NCIMB 400): sucC, Succinate--CoA ligase [ADP-forming] subunit beta (Q080X8; physiological direction right-to-left; by sequence model)
- Shewanella halifaxensis (strain HAW-EB4): sucC, Succinate--CoA ligase [ADP-forming] subunit beta (B0TJP8; physiological direction right-to-left; by sequence model)
- Shewanella loihica (strain ATCC BAA-1088 / PV-4): sucC, Succinate--CoA ligase [ADP-forming] subunit beta (A3QDH6; physiological direction right-to-left; by sequence model)
- Shewanella oneidensis (strain ATCC 700550 / JCM 31522 / CIP 106686 / LMG 19005 / NCIMB 14063 / MR-1): sucC, Succinate--CoA ligase [ADP-forming] subunit beta (Q8EFN8; physiological direction right-to-left; by sequence model)
- Shewanella pealeana (strain ATCC 700345 / ANG-SQ1): sucC, Succinate--CoA ligase [ADP-forming] subunit beta (A8H3H6; physiological direction right-to-left; by sequence model)
- Shewanella piezotolerans (strain WP3 / JCM 13877): sucC, Succinate--CoA ligase [ADP-forming] subunit beta (B8CR00; physiological direction right-to-left; by sequence model)
- Shewanella putrefaciens (strain CN-32 / ATCC BAA-453): sucC, Succinate--CoA ligase [ADP-forming] subunit beta (A4Y7Q5; physiological direction right-to-left; by sequence model)
- Shewanella sediminis (strain HAW-EB3): sucC, Succinate--CoA ligase [ADP-forming] subunit beta (A8FX46; physiological direction right-to-left; by sequence model)
- Shewanella sp. (strain ANA-3): sucC, Succinate--CoA ligase [ADP-forming] subunit beta (A0KVX6; physiological direction right-to-left; by sequence model)
- Shewanella sp. (strain MR-4): sucC, Succinate--CoA ligase [ADP-forming] subunit beta (Q0HJQ4; physiological direction right-to-left; by sequence model)
- Shewanella sp. (strain MR-7): sucC, Succinate--CoA ligase [ADP-forming] subunit beta (Q0HW00; physiological direction right-to-left; by sequence model)
- Shewanella sp. (strain W3-18-1): sucC, Succinate--CoA ligase [ADP-forming] subunit beta (A1RIT3; physiological direction right-to-left; by sequence model)
- Shewanella woodyi (strain ATCC 51908 / MS32): sucC, Succinate--CoA ligase [ADP-forming] subunit beta (B1KPH0; physiological direction right-to-left; by sequence model)
- Shigella boydii serotype 18 (strain CDC 3083-94 / BS512): sucC, Succinate--CoA ligase [ADP-forming] subunit beta (B2TUB2; physiological direction right-to-left; by sequence model)
- Shigella boydii serotype 4 (strain Sb227): sucC, Succinate--CoA ligase [ADP-forming] subunit beta (Q324I4; physiological direction right-to-left; by sequence model)
- Shigella dysenteriae serotype 1 (strain Sd197): sucC, Succinate--CoA ligase [ADP-forming] subunit beta (Q32IK3; physiological direction right-to-left; by sequence model)
- Shigella flexneri: sucC, Succinate--CoA ligase [ADP-forming] subunit beta (P0A839; physiological direction right-to-left; by sequence model)
- Shigella flexneri serotype 5b (strain 8401): sucC, Succinate--CoA ligase [ADP-forming] subunit beta (Q0T6W6; physiological direction right-to-left; by sequence model)
- Shigella sonnei (strain Ss046): sucC, Succinate--CoA ligase [ADP-forming] subunit beta (Q3Z476; physiological direction right-to-left; by sequence model)
- Shouchella clausii (strain KSM-K16) (Alkalihalobacillus clausii): sucC, Succinate--CoA ligase [ADP-forming] subunit beta (Q5WFP4; physiological direction right-to-left; by sequence model)
- Sinorhizobium medicae (strain WSM419) (Ensifer medicae): sucC, Succinate--CoA ligase [ADP-forming] subunit beta (A6UDP2; physiological direction right-to-left; by sequence model)
- Sodalis glossinidius (strain morsitans): sucC, Succinate--CoA ligase [ADP-forming] subunit beta (Q2NUM2; physiological direction right-to-left; by sequence model)
- Solibacter usitatus (strain Ellin6076): sucC, Succinate--CoA ligase [ADP-forming] subunit beta (Q021N6; physiological direction right-to-left; by sequence model)
- Sorangium cellulosum (strain So ce56) (Polyangium cellulosum (strain So ce56)): sucC, Succinate--CoA ligase [ADP-forming] subunit beta (A9GD65; physiological direction right-to-left; by sequence model)
- Staphylococcus aureus (strain COL): sucD, Succinate--CoA ligase [ADP-forming] subunit alpha (Q5HGI6; physiological direction right-to-left; by sequence model); sucC, Succinate--CoA ligase [ADP-forming] subunit beta (Q5HGI7; physiological direction right-to-left; by sequence model)
- Staphylococcus aureus (strain JH1): sucC, Succinate--CoA ligase [ADP-forming] subunit beta (A6U164; physiological direction right-to-left; by sequence model)
- Staphylococcus aureus (strain JH9): sucC, Succinate--CoA ligase [ADP-forming] subunit beta (A5ISD0; physiological direction right-to-left; by sequence model)
- Staphylococcus aureus (strain MRSA252): sucD, Succinate--CoA ligase [ADP-forming] subunit alpha (Q6GHI9; physiological direction right-to-left; by sequence model); sucC, Succinate--CoA ligase [ADP-forming] subunit beta (Q6GHJ0; physiological direction right-to-left; by sequence model)
- Staphylococcus aureus (strain MSSA476): sucD, Succinate--CoA ligase [ADP-forming] subunit alpha (Q6G9W7; physiological direction right-to-left; by sequence model); sucC, Succinate--CoA ligase [ADP-forming] subunit beta (Q6G9W8; physiological direction right-to-left; by sequence model)
- Staphylococcus aureus (strain MW2): sucC, Succinate--CoA ligase [ADP-forming] subunit beta (P66872; physiological direction right-to-left; by sequence model); sucD, Succinate--CoA ligase [ADP-forming] subunit alpha (Q8NX01; physiological direction right-to-left; by sequence model)
- Staphylococcus aureus (strain Mu3 / ATCC 700698): sucC, Succinate--CoA ligase [ADP-forming] subunit beta (A7X1L8; physiological direction right-to-left; by sequence model)
- Staphylococcus aureus (strain Mu50 / ATCC 700699): sucD, Succinate--CoA ligase [ADP-forming] subunit alpha (P66866; physiological direction right-to-left; by sequence model); sucC, Succinate--CoA ligase [ADP-forming] subunit beta (P66871; physiological direction right-to-left; by sequence model)
- Staphylococcus aureus (strain N315): sucD, Succinate--CoA ligase [ADP-forming] subunit alpha (P99070; physiological direction right-to-left; by sequence model); sucC, Succinate--CoA ligase [ADP-forming] subunit beta (P99071; physiological direction right-to-left; by sequence model)
- Staphylococcus aureus (strain NCTC 8325 / PS 47): sucC, Succinate--CoA ligase [ADP-forming] subunit beta (Q2FZ37; physiological direction right-to-left; by sequence model)
- Staphylococcus aureus (strain Newman): sucC, Succinate--CoA ligase [ADP-forming] subunit beta (A6QGE5; physiological direction right-to-left; by sequence model)
- Staphylococcus aureus (strain USA300 / TCH1516): sucC, Succinate--CoA ligase [ADP-forming] subunit beta (A8Z3S5; physiological direction right-to-left; by sequence model)
- Staphylococcus aureus (strain USA300): sucC, Succinate--CoA ligase [ADP-forming] subunit beta (Q2FHJ3; physiological direction right-to-left; by sequence model)
- Staphylococcus aureus (strain bovine RF122 / ET3-1): sucC, Succinate--CoA ligase [ADP-forming] subunit beta (Q2YXM1; physiological direction right-to-left; by sequence model)
- Staphylococcus carnosus (strain TM300): sucC, Succinate--CoA ligase [ADP-forming] subunit beta (B9DPG0; physiological direction right-to-left; by sequence model)
- Staphylococcus epidermidis (strain ATCC 12228 / FDA PCI 1200): sucD, Succinate--CoA ligase [ADP-forming] subunit alpha (Q8CPH4; physiological direction right-to-left; by sequence model); sucC, Succinate--CoA ligase [ADP-forming] subunit beta (Q8CPH5; physiological direction right-to-left; by sequence model)
- Staphylococcus epidermidis (strain ATCC 35984 / DSM 28319 / BCRC 17069 / CCUG 31568 / BM 3577 / RP62A): sucD, Succinate--CoA ligase [ADP-forming] subunit alpha (Q5HPU4; physiological direction right-to-left; by sequence model); sucC, Succinate--CoA ligase [ADP-forming] subunit beta (Q5HPU5; physiological direction right-to-left; by sequence model)
- Staphylococcus haemolyticus (strain JCSC1435): sucC, Succinate--CoA ligase [ADP-forming] subunit beta (Q4L5U8; physiological direction right-to-left; by sequence model)
- Staphylococcus saprophyticus subsp. saprophyticus (strain ATCC 15305 / DSM 20229 / NCIMB 8711 / NCTC 7292 / S-41): sucC, Succinate--CoA ligase [ADP-forming] subunit beta (Q49X32; physiological direction right-to-left; by sequence model)
- Staphylothermus marinus (strain ATCC 43588 / DSM 3639 / JCM 9404 / F1): sucC, Succinate--CoA ligase [ADP-forming] subunit beta (A3DLR9; physiological direction right-to-left; by sequence model)
- Stenotrophomonas maltophilia (strain K279a): sucC, Succinate--CoA ligase [ADP-forming] subunit beta (B2FRS3; physiological direction right-to-left; by sequence model)
- Stenotrophomonas maltophilia (strain R551-3): sucC, Succinate--CoA ligase [ADP-forming] subunit beta (B4ST72; physiological direction right-to-left; by sequence model)
- Streptomyces coelicolor (strain ATCC BAA-471 / A3(2) / M145): sucC2, Succinate--CoA ligase [ADP-forming] subunit beta 2 (O87840; physiological direction right-to-left; by sequence model); sucC1, Succinate--CoA ligase [ADP-forming] subunit beta 1 (Q9KY56; physiological direction right-to-left; by sequence model)
- Streptomyces griseus subsp. griseus (strain JCM 4626 / CBS 651.72 / NBRC 13350 / KCC S-0626 / ISP 5235): sucC, Succinate--CoA ligase [ADP-forming] subunit beta (B1W3P6; physiological direction right-to-left; by sequence model)
- Stutzerimonas stutzeri (strain A1501) (Pseudomonas stutzeri): sucC, Succinate--CoA ligase [ADP-forming] subunit beta (A4VKQ1; physiological direction right-to-left; by sequence model)
- Sulfurihydrogenibium sp. (strain YO3AOP1): sucC, Succinate--CoA ligase [ADP-forming] subunit beta (B2V8I4; physiological direction right-to-left; by sequence model)
- Sulfurimonas denitrificans (strain ATCC 33889 / DSM 1251) (Thiomicrospira denitrificans (strain ATCC 33889 / DSM 1251)): sucC, Succinate--CoA ligase [ADP-forming] subunit beta (Q30RQ3; physiological direction right-to-left; by sequence model)
- Sulfurovum sp. (strain NBC37-1): sucC, Succinate--CoA ligase [ADP-forming] subunit beta (A6Q7S7; physiological direction right-to-left; by sequence model)
- Sus scrofa (Pig): SUCLG1, Succinate--CoA ligase [ADP/GDP-forming] subunit alpha, mitochondrial (O19069; by sequence model); SUCLA2, Succinate--CoA ligase [ADP-forming] subunit beta, mitochondrial (O97580; by sequence model)
- Syntrophobacter fumaroxidans (strain DSM 10017 / MPOB): sucC, Succinate--CoA ligase [ADP-forming] subunit beta (A0LIY8; physiological direction right-to-left; by sequence model)
- Syntrophotalea carbinolica (strain DSM 2380 / NBRC 103641 / GraBd1) (Pelobacter carbinolicus): sucC, Succinate--CoA ligase [ADP-forming] subunit beta (Q3A7Y4; physiological direction right-to-left; by sequence model)
- Teredinibacter turnerae (strain ATCC 39867 / T7901): sucC, Succinate--CoA ligase [ADP-forming] subunit beta (C5BL83; physiological direction right-to-left; by sequence model)
- Thioalkalivibrio sulfidiphilus (strain HL-EbGR7): sucC, Succinate--CoA ligase [ADP-forming] subunit beta (B8GN38; physiological direction right-to-left; by sequence model)
- Thiobacillus denitrificans (strain ATCC 25259 / T1): sucC, Succinate--CoA ligase [ADP-forming] subunit beta (Q3SKM1; physiological direction right-to-left; by sequence model)
- Tolumonas auensis (strain DSM 9187 / NBRC 110442 / TA 4): sucC, Succinate--CoA ligase [ADP-forming] subunit beta (C4L8V5; physiological direction right-to-left; by sequence model)
- Trichlorobacter lovleyi (strain ATCC BAA-1151 / DSM 17278 / SZ) (Geobacter lovleyi): sucC, Succinate--CoA ligase [ADP-forming] subunit beta (B3E7B3; physiological direction right-to-left; by sequence model)
- Trichomonas vaginalis: ALPHA-SCS1, Succinate--CoA ligase [ADP-forming] subunit alpha-1, mitochondrial (P53399; by sequence model); ALPHA-SCS2, Succinate--CoA ligase [ADP-forming] subunit alpha-2, mitochondrial (P53400; by sequence model); ALPHA-SCS3, Succinate--CoA ligase [ADP-forming] subunit alpha-3, mitochondrial (P53401; by sequence model); Succinate--CoA ligase [ADP-forming] subunit beta, hydrogenosomal (Q03184; by sequence model)
- Verminephrobacter eiseniae (strain EF01-2): sucC, Succinate--CoA ligase [ADP-forming] subunit beta (A1WLG5; physiological direction right-to-left; by sequence model)
- Vibrio atlanticus (strain LGP32) (Vibrio splendidus (strain Mel32)): sucC, Succinate--CoA ligase [ADP-forming] subunit beta (B7VI35; physiological direction right-to-left; by sequence model)
- Vibrio campbellii (strain ATCC BAA-1116): sucC, Succinate--CoA ligase [ADP-forming] subunit beta (A7N158; physiological direction right-to-left; by sequence model)
- Vibrio cholerae serotype O1 (strain ATCC 39315 / El Tor Inaba N16961): sucC, Succinate--CoA ligase [ADP-forming] subunit beta (Q9KQB5; physiological direction right-to-left; by sequence model)
- Vibrio cholerae serotype O1 (strain ATCC 39541 / Classical Ogawa 395 / O395): sucC, Succinate--CoA ligase [ADP-forming] subunit beta (A5F6G6; physiological direction right-to-left; by sequence model)
- Vibrio cholerae serotype O1 (strain M66-2): sucC, Succinate--CoA ligase [ADP-forming] subunit beta (C3LP35; physiological direction right-to-left; by sequence model)
- Vibrio parahaemolyticus serotype O3:K6 (strain RIMD 2210633): sucC, Succinate--CoA ligase [ADP-forming] subunit beta (Q87RE8; physiological direction right-to-left; by sequence model)
- Vibrio vulnificus (strain CMCP6): sucC, Succinate--CoA ligase [ADP-forming] subunit beta (Q8DFQ1; physiological direction right-to-left; by sequence model)
- Vibrio vulnificus (strain YJ016): sucC, Succinate--CoA ligase [ADP-forming] subunit beta (Q7MMN3; physiological direction right-to-left; by sequence model)
- Wolbachia pipientis subsp. Culex pipiens (strain wPip): sucC, Succinate--CoA ligase [ADP-forming] subunit beta (B3CME9; physiological direction right-to-left; by sequence model)
- Wolbachia pipientis wMel: sucC, Succinate--CoA ligase [ADP-forming] subunit beta (Q73FW3; physiological direction right-to-left; by sequence model)
- Wolbachia sp. subsp. Brugia malayi (strain TRS): sucC, Succinate--CoA ligase [ADP-forming] subunit beta (Q5GSB6; physiological direction right-to-left; by sequence model)
- Wolbachia sp. subsp. Drosophila simulans (strain wRi): sucC, Succinate--CoA ligase [ADP-forming] subunit beta (C0R4N4; physiological direction right-to-left; by sequence model)
- Wolinella succinogenes (strain ATCC 29543 / DSM 1740 / CCUG 13145 / JCM 31913 / LMG 7466 / NCTC 11488 / FDC 602W) (Vibrio succinogenes): sucC, Succinate--CoA ligase [ADP-forming] subunit beta (Q7M9A6; physiological direction right-to-left; by sequence model)
- Xanthomonas campestris pv. campestris (strain 8004): sucC, Succinate--CoA ligase [ADP-forming] subunit beta (Q4UXU0; physiological direction right-to-left; by sequence model)
- Xanthomonas campestris pv. campestris (strain ATCC 33913 / DSM 3586 / NCPPB 528 / LMG 568 / P 25): sucC, Succinate--CoA ligase [ADP-forming] subunit beta (Q8P676; physiological direction right-to-left; by sequence model)
- Xanthomonas campestris pv. campestris (strain B100): sucC, Succinate--CoA ligase [ADP-forming] subunit beta (B0RPQ9; physiological direction right-to-left; by sequence model)
- Xanthomonas citri pv. citri (strain 306): sucC, Succinate--CoA ligase [ADP-forming] subunit beta (Q8PHL5; physiological direction right-to-left; by sequence model)
- Xanthomonas euvesicatoria pv. vesicatoria (strain 85-10) (Xanthomonas campestris pv. vesicatoria): sucC, Succinate--CoA ligase [ADP-forming] subunit beta (Q3BQ83; physiological direction right-to-left; by sequence model)
- Xanthomonas oryzae pv. oryzae (strain KACC10331 / KXO85): sucC, Succinate--CoA ligase [ADP-forming] subunit beta (Q5H2H4; physiological direction right-to-left; by sequence model)
- Xanthomonas oryzae pv. oryzae (strain MAFF 311018): sucC, Succinate--CoA ligase [ADP-forming] subunit beta (Q2P5E6; physiological direction right-to-left; by sequence model)
- Xanthomonas oryzae pv. oryzae (strain PXO99A): sucC, Succinate--CoA ligase [ADP-forming] subunit beta (B2ST87; physiological direction right-to-left; by sequence model)
- Xylella fastidiosa (strain 9a5c): sucC, Succinate--CoA ligase [ADP-forming] subunit beta (Q9PAH1; physiological direction right-to-left; by sequence model)
- Xylella fastidiosa (strain M12): sucC, Succinate--CoA ligase [ADP-forming] subunit beta (B0U5F8; physiological direction right-to-left; by sequence model)
- Xylella fastidiosa (strain M23): sucC, Succinate--CoA ligase [ADP-forming] subunit beta (B2I9R4; physiological direction right-to-left; by sequence model)
- Xylella fastidiosa (strain Temecula1 / ATCC 700964): sucC, Succinate--CoA ligase [ADP-forming] subunit beta (Q87A98; physiological direction right-to-left; by sequence model)
- Yersinia enterocolitica serotype O:8 / biotype 1B (strain NCTC 13174 / 8081): sucC, Succinate--CoA ligase [ADP-forming] subunit beta (A1JRB6; physiological direction right-to-left; by sequence model)
- Yersinia pestis: sucC, Succinate--CoA ligase [ADP-forming] subunit beta (Q8ZH00; physiological direction right-to-left; by sequence model)
- Yersinia pestis (strain Pestoides F): sucC, Succinate--CoA ligase [ADP-forming] subunit beta (A4TNT8; physiological direction right-to-left; by sequence model)
- Yersinia pestis bv. Antiqua (strain Angola): sucC, Succinate--CoA ligase [ADP-forming] subunit beta (A9R2F2; physiological direction right-to-left; by sequence model)
- Yersinia pestis bv. Antiqua (strain Antiqua): sucC, Succinate--CoA ligase [ADP-forming] subunit beta (Q1CAG1; physiological direction right-to-left; by sequence model)
- Yersinia pestis bv. Antiqua (strain Nepal516): sucC, Succinate--CoA ligase [ADP-forming] subunit beta (Q1CFM0; physiological direction right-to-left; by sequence model)
- Yersinia pseudotuberculosis serotype I (strain IP32953): sucC, Succinate--CoA ligase [ADP-forming] subunit beta (Q66DA0; physiological direction right-to-left; by sequence model)
- Yersinia pseudotuberculosis serotype IB (strain PB1/+): sucC, Succinate--CoA ligase [ADP-forming] subunit beta (B2K8F1; physiological direction right-to-left; by sequence model)
- Yersinia pseudotuberculosis serotype O:1b (strain IP 31758): sucC, Succinate--CoA ligase [ADP-forming] subunit beta (A7FKR4; physiological direction right-to-left; by sequence model)
- Yersinia pseudotuberculosis serotype O:3 (strain YPIII): sucC, Succinate--CoA ligase [ADP-forming] subunit beta (B1JG57; physiological direction right-to-left; by sequence model)
- Zymomonas mobilis subsp. mobilis (strain ATCC 31821 / ZM4 / CP4): sucC, Succinate--CoA ligase [ADP-forming] subunit beta (Q5NMF5; physiological direction right-to-left; by sequence model)

Literature: PMID:17642514, PMID:10353839, PMID:40108300, PMID:21515777, PMID:27487822, PMID:13252014, PMID:13252015, PMID:15877282
